Reaction: D-xylose:NADP+ 1-oxidoreductase (D-xylono-1,4-lactone-forming)
KEGG reaction R12643

[Equation]
D-Xylose + NADP+ <=> D-Xylono-1,4-lactone + NADPH + H+

[Compounds]
NADPH (C00005, C21H30N7O17P3)
NADP+ (C00006, C21H29N7O17P3)
H+ (C00080, H)
D-Xylose (C00181, C5H10O5)
D-Xylono-1,4-lactone (C02753, C5H8O5)

[Pathways]
Pentose and glucuronate interconversions (map00040)
Metabolic pathways (map01100)

[Enzymes]
D-xylose 1-dehydrogenase (NADP+, D-xylono-1,4-lactone-forming) (EC 1.1.1.424)

[Orthologs]
D-xylose 1-dehydrogenase (NADP+, D-xylono-1,4-lactone-forming) (xacA, K24442)
